Network: Betaine metabolism
KEGG network element N01789, Homo sapiens
Type: Reference

Definition:
GB -- BHMT >> DMGDH -> Sarcosine -- (SARDH,PIPOX) -> Gly

Steps:
1) GB (Betaine) is converted or moved to Sarcosine by BHMT, then DMGDH.
2) Sarcosine is converted or moved to Gly (Glycine) by (SARDH,PIPOX).

Metabolites:
  Betaine (C00719)
  Sarcosine (C00213)
  Glycine (C00037)

Genes:
  BHMT; betaine--homocysteine S-methyltransferase (GeneID 635)
  DMGDH; dimethylglycine dehydrogenase (GeneID 29958)
  SARDH; sarcosine dehydrogenase (GeneID 1757)
  PIPOX; pipecolic acid and sarcosine oxidase (GeneID 51268)

Network maps:
  Glycine, serine and arginine metabolism (nt06033)

Pathways:
  Glycine, serine and threonine metabolism (hsa00260)
